Curated chemical-gene interactions, Comparative Toxicogenomics Database
Organism: Mesocricetus auratus

Effects on cell and tissue processes:
- the compound inhibits the reaction [ADA results in increased lipid catabolic process], in Adipocytes (PMID 7910434)

Compound: Alprostadil (MeSH D000527)
